Fatty acid biosynthesis in Gloeocapsopsis dulcis
Subsystem of Moore2023 - Gloeocapsopsis dulcis model  (BioModels MODEL2303050001), a genome-scale metabolic model of Gloeocapsopsis dulcis. It holds 33 reactions.
The model assigns no subsystems; reactions are grouped by the KEGG pathway of their KEGG reaction, so a group may be only a fragment of its pathway.

reaction | equation | compartment | EC | gene rule | PMID
rxn00533_c0: Acetyl-CoA:carbon-dioxide ligase (ADP-forming) | ATP + Acetyl-CoA + H2CO3 -> ADP + Phosphate + H+ + Malonyl-CoA | cytosol | 6.4.1.2 | - | -
rxn05465_c0: Malonyl-CoA:[acyl-carrier-protein] S-malonyltransferase | H+ + Malonyl-CoA + ACP <-> CoA + Malonyl-acyl-carrierprotein- | cytosol | 2.3.1.85, 2.3.1.39, 2.3.1.86 | - | -
rxn05348_c0: Decanoyl-[acyl-carrier protein]:malonyl-[acyl-carrier-protein] C-acyltransferase (decarboxylating) | Decanoyl-ACP + Malonyl-acyl-carrierprotein- -> CO2 + 3-oxododecanoyl-acp + ACP | cytosol | 2.3.1.86, 2.3.1.85, 2.3.1.41, 2.3.1.179, 2.3.1.180 | - | -
rxn05340_c0: (3R)-3-Hydroxydodecanoyl-[acyl-carrier-protein]:NADP+ oxidoreductase | NADP + D-3-Hydroxydodecanoyl-[acp] <-> NADPH + 3-oxododecanoyl-acp | cytosol | 1.1.1.100, 2.3.1.86, 2.3.1.85 | - | -
rxn05458_c0: [Acyl-carrier-protein] acetyltransferase | CoA + H+ + hexadecanoyl-acp <-> Palmitoyl-CoA + ACP | cytosol | - | - | -
rxn05349_c0: acetyl-CoA:[acyl-carrier-protein] S-acetyltransferase | Acetyl-CoA + ACP <-> CoA + Acetyl-ACP | cytosol | 2.3.1.86, 2.3.1.38, 2.3.1.85, 2.3.1.179, 2.3.1.180 | - | -
rxn05347_c0: Acyl-[acyl-carrier-protein]:malonyl-[acyl-carrier-protein] C-acyltransferase (decarboxylating) | Malonyl-acyl-carrierprotein- + Acetyl-ACP -> CO2 + Acetoacetyl-ACP + ACP | cytosol | 2.3.1.86, 2.3.1.85, 2.3.1.41, 2.3.1.179, 2.3.1.180 | - | -
rxn05339_c0: (3R)-3-Hydroxybutanoyl-[acyl-carrier protein]:NADP+ oxidoreductase | NADP + (R)-3-Hydroxybutanoyl-[acyl-carrier protein] <-> NADPH + Acetoacetyl-ACP | cytosol | 1.1.1.100, 2.3.1.86, 2.3.1.85 | - | -
rxn05345_c0: dodecanoyl-[acyl-carrier-protein]:malonyl-[acyl-carrier-protein] C-acyltransferase (decarboxylating) | Dodecanoyl-ACP + Malonyl-acyl-carrierprotein- -> CO2 + 3-oxotetradecanoyl-acp + ACP | cytosol | 2.3.1.86, 2.3.1.85, 2.3.1.41, 2.3.1.179, 2.3.1.180 | - | -
rxn05342_c0: (3R)-3-Hydroxytetradecanoyl-[acyl-carrier-protein]:NADP+ oxidoreductase | NADP + HMA <-> NADPH + 3-oxotetradecanoyl-acp | cytosol | 1.1.1.100, 2.3.1.86, 2.3.1.85 | - | -
rxn05343_c0: Octanoyl-[acyl-carrier protein]:malonyl-[acyl-carrier-protein] C-acyltransferase (decarboxylating) | Octanoyl-ACP + Malonyl-acyl-carrierprotein- -> CO2 + 3-oxodecanoyl-acp + ACP | cytosol | 2.3.1.86, 2.3.1.85, 2.3.1.41, 2.3.1.179, 2.3.1.180 | - | -
rxn05338_c0: (3R)-3-Hydroxydecanoyl-[acyl-carrier-protein]:NADP+ oxidoreductase | NADP + (R)-3-Hydroxydecanoyl-[acyl-carrier protein] <-> NADPH + H+ + 3-oxodecanoyl-acp | cytosol | 1.1.1.100, 2.3.1.86, 2.3.1.85 | - | -
rxn08766_c0: FabH | Acetyl-CoA + Malonyl-acyl-carrierprotein- -> CoA + CO2 + Acetoacetyl-ACP | cytosol | 2.3.1.180 | - | -
rxn05350_c0: hexanoyl-[acyl-carrier protein]:malonyl-[acyl-carrier-protein] C-acyltransferase (decarboxylating) | H+ + Hexanoyl-ACP + Malonyl-acyl-carrierprotein- -> CO2 + 3-oxooctanoyl-acp + ACP | cytosol | 2.3.1.86, 2.3.1.85, 2.3.1.41, 2.3.1.179, 2.3.1.180 | - | -
rxn05341_c0: (3R)-3-Hydroxyoctanoyl-[acyl-carrier-protein]:NADP+ oxidoreductase | NADP + (R)-3-Hydroxyoctanoyl-[acyl-carrier protein] <-> NADPH + H+ + 3-oxooctanoyl-acp | cytosol | 1.1.1.100, 2.3.1.86, 2.3.1.85 | - | -
rxn05346_c0: butyryl-[acyl-carrier protein]:malonyl-[acyl-carrier-protein] C-acyltransferase (decarboxylating) | Butyryl-ACP + Malonyl-acyl-carrierprotein- -> CO2 + 3-Oxohexanoyl-[acp] + ACP | cytosol | 2.3.1.86, 2.3.1.85, 2.3.1.41, 2.3.1.179, 2.3.1.180 | - | -
rxn05337_c0: (3R)-3-Hydroxyhexanoyl-[acyl-carrier-protein]:NADP+ oxidoreductase | NADP + D-3-Hydroxyhexanoyl-[acp] <-> NADPH + 3-Oxohexanoyl-[acp] | cytosol | 1.1.1.100, 2.3.1.86, 2.3.1.85 | - | -
rxn05344_c0: Tetradecanoyl-[acyl-carrier protein]:malonyl-[acyl-carrier-protein] C-acyltransferase (decarboxylating) | Myristoyl-ACP + Malonyl-acyl-carrierprotein- -> CO2 + 3-oxohexadecanoyl-acp + ACP | cytosol | 2.3.1.86, 2.3.1.85, 2.3.1.41, 2.3.1.179, 2.3.1.180 | - | -
rxn05336_c0: (3R)-3-Hydroxypalmitoyl-[acyl-carrier-protein]:NADP+ oxidoreductase | NADP + R-3-hydroxypalmitoyl-acyl-carrierprotein- <-> NADPH + 3-oxohexadecanoyl-acp | cytosol | 1.1.1.100, 2.3.1.86, 2.3.1.85 | - | -
rxn05333_c0: (3R)-3-Hydroxybutanoyl-[acyl-carrier-protein] hydro-lyase | (R)-3-Hydroxydecanoyl-[acyl-carrier protein] -> (2E)-Decenoyl-[acp] + H+ + H2O | cytosol | 4.2.1.58, 2.3.1.85, 2.3.1.86, 4.2.1.61, 4.2.1.60 | - | -
rxn05327_c0: Decanoyl-[acyl-carrier protein]:malonyl-CoA C-acyltransferase(decarboxylating, oxoacyl- and enoyl-reducing) | NADH + 2 H+ + (2E)-Decenoyl-[acp] -> NAD + Decanoyl-ACP | cytosol | 1.3.1.9, 2.3.1.86 | - | -
rxn05323_c0: Tetradecanoyl-[acyl-carrier protein]:malonyl-CoA C-acyltransferase(decarboxylating, oxoacyl- and enoyl-reducing) | NADH + 2 H+ + (2E)-Tetradecenoyl-[acp] -> NAD + Myristoyl-ACP | cytosol | 1.3.1.9, 2.3.1.86 | - | -
rxn05331_c0: (3R)-3-Hydroxybutanoyl-[acyl-carrier-protein] hydro-lyase | D-3-Hydroxydodecanoyl-[acp] <-> H2O + (2E)-Dodecenoyl-[acp] | cytosol | 4.2.1.58, 2.3.1.85, 2.3.1.86, 4.2.1.59, 4.2.1.61, 4.2.1.60 | - | -
rxn05324_c0: Dodecanoyl-[acyl-carrier protein]:malonyl-CoA C-acyltransferase(decarboxylating, oxoacyl- and enoyl-reducing) | NADH + 2 H+ + (2E)-Dodecenoyl-[acp] -> NAD + Dodecanoyl-ACP | cytosol | 1.3.1.9, 2.3.1.86 | - | -
rxn05329_c0: (3R)-3-Hydroxybutanoyl-[acyl-carrier-protein] hydro-lyase | (R)-3-Hydroxybutanoyl-[acyl-carrier protein] <-> H2O + But-2-enoyl-[acyl-carrier protein] | cytosol | 4.2.1.58 | - | -
rxn05322_c0: Butyryl-[acyl-carrier protein]:malonyl-CoA C-acyltransferase(decarboxylating, oxoacyl- and enoyl-reducing) | NADH + 2 H+ + But-2-enoyl-[acyl-carrier protein] -> NAD + Butyryl-ACP | cytosol | 1.3.1.9, 2.3.1.86 | - | -
rxn00947_c0: Palmitate:CoA ligase (AMP-forming) | ATP + CoA + Palmitate -> PPi + AMP + H+ + Palmitoyl-CoA | cytosol | 6.2.1.3 | - | -
rxn05334_c0: (3R)-3-Hydroxybutanoyl-[acyl-carrier-protein] hydro-lyase | (R)-3-Hydroxyoctanoyl-[acyl-carrier protein] <-> H2O + (2E)-Octenoyl-[acp] | cytosol | 4.2.1.58, 2.3.1.85, 2.3.1.86, 4.2.1.59, 4.2.1.61 | - | -
rxn05325_c0: Octanoyl-[acyl-carrier protein]:malonyl-CoA C-acyltransferase(decarboxylating, oxoacyl- and enoyl-reducing) | NADH + H+ + (2E)-Octenoyl-[acp] -> NAD + Octanoyl-ACP | cytosol | 1.3.1.9, 2.3.1.86 | - | -
rxn05330_c0: (3R)-3-Hydroxybutanoyl-[acyl-carrier-protein] hydro-lyase | D-3-Hydroxyhexanoyl-[acp] <-> H2O + (2E)-Hexenoyl-[acp] | cytosol | 4.2.1.59, 2.3.1.85, 2.3.1.86, 4.2.1.58 | - | -
rxn05326_c0: Hexanoyl-[acyl-carrier protein]:malonyl-CoA C-acyltransferase(decarboxylating, oxoacyl- and enoyl-reducing) | NADH + H+ + (2E)-Hexenoyl-[acp] -> NAD + Hexanoyl-ACP | cytosol | 1.3.1.9, 2.3.1.86 | - | -
rxn05332_c0: (3R)-3-Hydroxypalmitoyl-[acyl-carrier-protein] hydro-lyase | R-3-hydroxypalmitoyl-acyl-carrierprotein- <-> H2O + (2E)-Hexadecenoyl-[acp] | cytosol | 4.2.1.61, 2.3.1.85, 2.3.1.86 | - | -
rxn05328_c0: Hexadecanoyl-[acyl-carrier protein]:malonyl-CoA C-acyltransferase(decarboxylating, oxoacyl- and enoyl-reducing) | NADH + H+ + (2E)-Hexadecenoyl-[acp] -> NAD + hexadecanoyl-acp | cytosol | 1.3.1.9, 2.3.1.86 | - | -